Organism: Theileria annulata Ankara
Source: Library of Apicomplexan Metabolic Pathways (LAMP)

Enzymes:
- Inositol-polyphosphate multikinase; EC Number: 2.7.1.151; Gene id: TA18720
- 1-Phosphatidylinositol 4-kinase; EC Number: 2.7.1.67; Gene id: TA05835
- 1-Phosphatidylinositol 4-kinase; EC Number: 2.7.1.67; Gene id: TA08175
- 1-Phosphatidylinositol 4-kinase/1-Phosphatidylinositol 3-kinase; EC Number: 2.7.1.67; 2.7.1.137; Gene id: TA09100
- 1-phosphatidylinositol-4-phosphate 5-kinase; EC Number: 2.7.1.68; Gene id: TA11845
- 1-phosphatidylinositol-4-phosphate 5-kinase; EC Number: 2.7.1.68; Gene id: TA13405
- 1-phosphatidylinositol-4-phosphate 5-kinase; EC Number: 2.7.1.68; Gene id: TA19180
- CDP diacylglycerol-inositol 3-phosphatidyltransferase; EC Number: 2.7.8.11; Gene id: TA15380
- Phosphoinositide-5-phosphatase; EC Number: 3.1.3.36; Gene id: TA06315
- Phosphoinositide-5-phosphatase; EC Number: 3.1.3.36; Gene id: TA16590
- Inositol-polyphosphate 5-phosphatase; EC Number: 3.1.3.56; Gene id: TA16560
- Phosphoinositide phospholipase C; EC Number: 3.1.4.11; Gene id: TA06965
- SEC14; EC Number: none; Gene id: TA05300
- SEC14; EC Number: none; Gene id: TA08980
- SEC14; EC Number: none; Gene id: TA10965
- Phosphoinositide-binding protein; EC Number: none; Gene id: TA14480
- Phosphatidylinositol transfer protein; EC Number: none; Gene id: TA14720
- SEC14; EC Number: none; Gene id: TA15075
- substrate 1-D-myo-inositol, from Host?
- substrate CDP-diacylglycerol, from Phosphatidylethanolamine metabolism

This is the pathway Inositol phosphate metabolism

Sources of metabolites
